Dihydro-4-coumaroyl-CoA
KEGG compound C21913

Properties:
Formula: C30H44N7O18P3S
Exact mass: 915.1676
Mol weight: 915.69

Reactions:
Dihydro-4-coumaroyl-CoA + NADP+ <=> p-Coumaroyl-CoA + NADPH + H+ (R12112, EC 1.3.1.117)
Dihydro-4-coumaroyl-CoA + 3 Malonyl-CoA <=> Phloretin + 4 CoA + 3 CO2 (R12117, EC 2.3.1.74)

Pathways:
Flavonoid biosynthesis (map00941)
Biosynthesis of secondary metabolites (map01110)
